Organism: Salmonella agona (strain SL483)

Sub-pathway: dTMP from thymine
Step 1 of 2: Thymidine phosphorylase, gene deoA (SeAg_B4890), UniProt B5F525, EC 2.4.2.4
  thymidine + phosphate = 2-deoxy-alpha-D-ribose 1-phosphate + thymine [RHEA:16037]
  Evidence for the pathway: by sequence model

Pathway: dTMP biosynthesis via salvage pathway (pyrimidine metabolism) in Salmonella agona (strain SL483).
